Curated chemical-gene interactions, Comparative Toxicogenomics Database (part 3 of 3)
Organism: Rattus norvegicus

- Quercetin inhibits the reaction [[Cadmium Chloride results in increased ATP metabolic process] which results in increased hydrolysis of the compound], in Lymphocytes (PMID 25064450)
- [regorafenib results in increased ATP metabolic process] which results in decreased abundance of the compound, in Myoblasts, Cardiac, Cell Line (PMID 33166663)
- Resveratrol inhibits the reaction [[Benzo(a)pyrene affects ATP metabolic process] which results in decreased abundance of the compound], in Hippocampus (PMID 32619457)
- [[Rolipram co-treated with Colforsin] affects ATP metabolic process] which results in increased abundance of the compound, in Neuroglia, Cell Line, Tumor, Intracellular Space (PMID 31195342)
- [Rotenone affects ATP metabolic process] which results in decreased abundance of the compound, in Insulin-Secreting Cells, Cell Line, Tumor (PMID 35544339)
- [Rotenone affects ATP metabolic process] which results in decreased abundance of the compound, in Liver, Mitochondria (PMID 35253580)
- [Rotenone affects ATP metabolic process] which results in decreased abundance of the compound, in PC12 Cells, Mitochondria (PMID 33515431)
- sappanone A inhibits the reaction [[[Oxygen deficiency co-treated with Oxygen] results in increased ATP metabolic process] which results in decreased abundance of the compound], in Myocardium (PMID 34358556)
- Sevoflurane inhibits the reaction [[[PDGFB protein binds to PDGFB protein] which affects ATP metabolic process] which results in decreased abundance of the compound], in Pulmonary Artery, Myocytes, Smooth Muscle, Cells, Cultured (PMID 39127353)
- [Silicon Dioxide affects ATP metabolic process] which results in decreased abundance of the compound, in Lung (PMID 38523403)
- Silybin inhibits the reaction [[1,2-diacetylbenzene affects ATP metabolic process] which results in decreased abundance of the compound], in Neuroglia, Cells, Cultured (PMID 37981056)
- Silymarin inhibits the reaction [[1,2-diacetylbenzene affects ATP metabolic process] which results in decreased abundance of the compound], in Neuroglia, Cells, Cultured (PMID 37981056)
- [[sodium arsenite results in increased abundance of Arsenic] which affects ATP metabolic process] which results in decreased abundance of the compound, in Myocardium, Intracellular Space (PMID 31584213)
- sodium thiosulfate inhibits the reaction [[Isoproterenol affects ATP metabolic process] which results in decreased abundance of the compound], in Heart, Mitochondria (PMID 32865837)
- sodium thiosulfate inhibits the reaction [[Isoproterenol affects ATP metabolic process] which results in decreased abundance of the compound], in Corpus Striatum, Mitochondria (PMID 32865837)
- sodium thiosulfate inhibits the reaction [[Isoproterenol affects ATP metabolic process] which results in increased abundance of the compound], in Blood, Mitochondria (PMID 32865837)
- SR18292 inhibits the reaction [7,3'-dihydroxy-4'-methoxyisoflavone inhibits the reaction [[triptolide affects ATP metabolic process] which results in decreased abundance of the compound]], in Embryo, Mammalian, Heart, Myocytes, Cardiac, Cell Line (PMID 36436616)
- SRT1720 inhibits the reaction [[[Cadmium Chloride results in increased abundance of Cadmium] which affects ATP metabolic process] which results in decreased abundance of the compound], in Fetus, Cerebral Cortex, Neurons, Cells, Cultured, Intracellular Space (PMID 36527706)
- SRT1720 inhibits the reaction [[[Cadmium Chloride results in increased abundance of Cadmium] which affects ATP metabolic process] which results in decreased abundance of the compound], in PC12 Cells, Intracellular Space (PMID 36527706)
- STAT1 protein affects the reaction [[Chlorpyrifos affects ATP metabolic process] which results in decreased abundance of the compound], in Fetus, Mesencephalon, Dopaminergic Neurons, Cell Line, Transformed (PMID 29859868)
- [Thapsigargin affects ATP metabolic process] which results in decreased abundance of the compound, in Insulin-Secreting Cells, Cell Line, Tumor (PMID 35544339)
- [Thioacetamide affects ATP metabolic process] which results in increased abundance of the compound, in Hippocampus, Mitochondria (PMID 33522075)
- TRAF6 protein inhibits the reaction [[Monocrotaline affects ATP metabolic process] which results in decreased abundance of the compound], in Lung (PMID 39127353)
- TRAF6 protein inhibits the reaction [Sevoflurane inhibits the reaction [[[PDGFB protein binds to PDGFB protein] which affects ATP metabolic process] which results in decreased abundance of the compound]], in Pulmonary Artery, Myocytes, Smooth Muscle, Cells, Cultured (PMID 39127353)
- [Trichloroethylene affects ATP metabolic process] which results in decreased abundance of the compound, in Amniotic Fluid (PMID 35301063)
- [triptolide affects ATP metabolic process] which results in decreased abundance of the compound, in Embryo, Mammalian, Heart, Myocytes, Cardiac, Cell Line (PMID 36436616)
- Verteporfin inhibits the reaction [[Doxorubicin affects ATP metabolic process] which results in decreased abundance of the compound], in Heart (PMID 35093381)
- zinc protoporphyrin inhibits the reaction [[Cadmium affects ATP metabolic process] which results in decreased abundance of the compound], in Kidney, Cell Line, Transformed, Mitochondria (PMID 39025289)
- 2',3'-O-(2,4,6-trinitrophenyl)adenosine 5'-triphosphate inhibits the reaction [[the compound results in increased activity of P2RX3 protein] which affects calcium ion homeostasis], in HEK293 Cells (PMID 27481062)
- [the compound results in increased activity of P2RX3 protein] which affects calcium ion homeostasis, in HEK293 Cells (PMID 27481062)
- ZINC67825876 inhibits the reaction [[the compound results in increased activity of P2RX3 protein] which affects calcium ion homeostasis], in HEK293 Cells (PMID 27481062)
- the compound results in increased calcium ion import, in Myocytes, Cardiac, Cells, Cultured (PMID 28086193)
- linsidomine inhibits the reaction [the compound results in increased calcium ion import], in Myocytes, Cardiac, Cells, Cultured (PMID 28086193)
- 9-phenanthrol affects the reaction [the compound affects calcium-mediated signaling], in Molar, Dental Pulp, Stem Cells, Cells, Cultured, Intracellular Space (PMID 28758259)
- 9-phenanthrol affects the reaction [[[the compound affects cellular calcium ion homeostasis] which results in increased abundance of Calcium] which affects calcium-mediated signaling], in Molar, Dental Pulp, Stem Cells, Cells, Cultured, Intracellular Space (PMID 28758259)
- the compound affects calcium-mediated signaling, in Molar, Dental Pulp, Stem Cells, Cells, Cultured, Intracellular Space (PMID 28758259)
- [[the compound affects cellular calcium ion homeostasis] which results in increased abundance of Calcium] which affects calcium-mediated signaling, in Molar, Dental Pulp, Stem Cells, Cells, Cultured, Intracellular Space (PMID 28758259)
- the compound results in increased calcium-mediated signaling, in Veins, Myocytes, Smooth Muscle (PMID 1436655)
- atrinositol inhibits the reaction [the compound results in increased calcium-mediated signaling], in Veins, Myocytes, Smooth Muscle (PMID 1436655)
- [bicalutamide affects canonical glycolysis] which results in decreased abundance of the compound, in Mesangial Cells, Cell Line (PMID 35151640)
- the compound results in increased cell death, in Hippocampus (PMID 17479365)
- Lithium inhibits the reaction [the compound results in increased cell death], in Hippocampus (PMID 17479365)
- Lithium promotes the reaction [Valproic Acid inhibits the reaction [the compound results in increased cell death]], in Hippocampus (PMID 17479365)
- Valproic Acid inhibits the reaction [the compound results in increased cell death], in Hippocampus (PMID 17479365)
- the compound affects cellular calcium ion homeostasis, in Molar, Dental Pulp, Stem Cells, Cells, Cultured, Intracellular Space (PMID 28758259)
- the compound affects cellular calcium ion homeostasis, in Liver, Mitochondria (PMID 37217012)
- [the compound affects cellular calcium ion homeostasis] which results in increased abundance of Calcium, in Molar, Dental Pulp, Stem Cells, Cells, Cultured, Intracellular Space (PMID 28758259)
- Clomipramine affects the reaction [the compound affects cellular calcium ion homeostasis], in Liver, Mitochondria (PMID 37217012)
- [Clomipramine affects the reaction [the compound affects cellular calcium ion homeostasis]] which results in decreased import of Calcium, in Liver, Mitochondria (PMID 37217012)
- the compound inhibits the reaction [Sunitinib results in decreased collagen fibril organization], in Dermis (PMID 32677474)
- the compound inhibits the reaction [[Sunitinib results in increased detection of oxidative stress] which results in decreased abundance of Glutathione] (PMID 32677474)
- the compound inhibits the reaction [[Sunitinib results in increased detection of oxidative stress] which results in increased abundance of Malondialdehyde] (PMID 32677474)
- Galactose promotes the reaction [[Sunitinib results in decreased energy homeostasis] which results in decreased abundance of the compound], in Myoblasts, Cardiac, Cell Line (PMID 31445075)
- MitoTEMPO inhibits the reaction [[Sunitinib results in decreased energy homeostasis] which results in decreased abundance of the compound], in Myoblasts, Cardiac, Cell Line (PMID 31445075)
- [Octoxynol results in decreased energy homeostasis] which results in decreased abundance of the compound, in Myoblasts, Cardiac, Cell Line (PMID 31445075)
- [Sunitinib results in decreased energy homeostasis] which results in decreased abundance of the compound, in Myoblasts, Cardiac, Cell Line (PMID 31445075)
- [Carbenoxolone results in decreased gap junction hemi-channel activity] which results in decreased export of the compound, in Hepatocytes, Cells, Cultured (PMID 28687253)
- [Peptides results in decreased gap junction hemi-channel activity] which results in decreased export of the compound, in Hepatocytes, Cells, Cultured (PMID 28687253)
- the compound inhibits the reaction [[Sunitinib affects glutathione metabolic process] which results in decreased abundance of Glutathione], in Heart (PMID 32131635)
- the compound results in increased histamine secretion mediated by immunoglobulin, in Peritoneum, Mast Cells, Cells, Cultured (PMID 6422997)
- Diethylstilbestrol inhibits the reaction [the compound results in increased histamine secretion mediated by immunoglobulin], in Peritoneum, Mast Cells, Cells, Cultured (PMID 6422997)
- [Diethylstilbestrol results in decreased abundance of the compound] which results in decreased histamine secretion mediated by immunoglobulin, in Peritoneum, Mast Cells, Cells, Cultured (PMID 6422997)
- the compound inhibits the reaction [Sunitinib results in increased keratinization], in Epithelium (PMID 32677474)
- the compound inhibits the reaction [Sunitinib results in increased leukocyte migration involved in inflammatory response], in Skin (PMID 32677474)
- the compound inhibits the reaction [[Sunitinib results in increased lipid oxidation] which results in increased abundance of Malondialdehyde], in Heart (PMID 32131635)
- [2,2',4,4'-tetrabromodiphenyl ether results in decreased mitochondrial ATP synthesis coupled electron transport] which results in decreased abundance of the compound, in PC12 Cells, Mitochondria (PMID 36269211)
- [Flutamide results in decreased mitochondrial ATP synthesis coupled electron transport] which results in decreased abundance of the compound, in Hepatocytes, Cells, Cultured (PMID 8014883)
- MIR128-1 promotes the reaction [[2,2',4,4'-tetrabromodiphenyl ether results in decreased mitochondrial ATP synthesis coupled electron transport] which results in decreased abundance of the compound], in PC12 Cells, Mitochondria (PMID 36269211)
- ZLN005 inhibits the reaction [[2,2',4,4'-tetrabromodiphenyl ether results in decreased mitochondrial ATP synthesis coupled electron transport] which results in decreased abundance of the compound], in PC12 Cells, Mitochondria (PMID 36269211)
- [annonacin results in decreased abundance of the compound] which results in increased mitochondrion transport along microtubule, in Brain, Neurons, Cells, Cultured, Mitochondria (PMID 17634376)
- FBXO3 protein inhibits the reaction [[Lipopolysaccharides co-treated with the compound] results in increased positive regulation of apoptotic process], in Knee, Synoviocytes (PMID 35962723)
- FBXO3 protein inhibits the reaction [MIR219A1 mRNA inhibits the reaction [[Lipopolysaccharides co-treated with the compound] results in increased positive regulation of apoptotic process]], in Knee, Synoviocytes (PMID 35962723)
- [Lipopolysaccharides co-treated with the compound] results in increased positive regulation of apoptotic process, in Knee, Synoviocytes (PMID 35962723)
- MIR219A1 mRNA inhibits the reaction [[Lipopolysaccharides co-treated with the compound] results in increased positive regulation of apoptotic process], in Knee, Synoviocytes (PMID 35962723)
- [[cordycepin co-treated with Glucose] results in increased positive regulation of ATP biosynthetic process] which results in increased abundance of the compound, in Insulin-Secreting Cells, Cell Line, Tumor (PMID 35196519)
- Fursultiamin inhibits the reaction [[Tetrachlorodibenzodioxin results in decreased positive regulation of ATP biosynthetic process] which results in decreased abundance of the compound], in Fetus, Brain (PMID 28070105)
- [Rotenone results in decreased positive regulation of ATP biosynthetic process] which results in decreased abundance of the compound, in Dopaminergic Neurons, Cell Line (PMID 26141520)
- [Tetrachlorodibenzodioxin results in decreased positive regulation of ATP biosynthetic process] which results in decreased abundance of the compound, in Fetus, Brain (PMID 28070105)
- Thioctic Acid inhibits the reaction [[Tetrachlorodibenzodioxin results in decreased positive regulation of ATP biosynthetic process] which results in decreased abundance of the compound], in Fetus, Brain (PMID 28070105)
- N-(oxo-5,6-dihydrophenanthridin-2-yl)-N,N-dimethylacetamide hydrochloride inhibits the reaction [[Oxygen deficiency results in increased positive regulation of ATP metabolic process] which results in decreased abundance of the compound], in Myoblasts, Cardiac, Cell Line (PMID 17131054)
- [Oxygen deficiency results in increased positive regulation of ATP metabolic process] which results in decreased abundance of the compound, in Myoblasts, Cardiac, Cell Line (PMID 17131054)
- the compound results in increased positive regulation of cytosolic calcium ion concentration, in PC12 Cells (PMID 28774849)
- the compound results in increased positive regulation of cytosolic calcium ion concentration, in Neurons, Cell Line, Transformed (PMID 28774849)
- the compound results in increased positive regulation of glutamate secretion, in Brain, Cerebellum, Neurons, Cells, Cultured (PMID 18242779)
- coomassie Brilliant Blue inhibits the reaction [the compound results in increased positive regulation of glutamate secretion], in Brain, Cerebellum, Neurons, Cells, Cultured (PMID 18242779)
- P2RX7 protein promotes the reaction [the compound results in increased positive regulation of glutamate secretion], in Brain, Cerebellum, Neurons, Cells, Cultured (PMID 18242779)
- [4-chloro-N-((4-(1,1-dimethylethyl)phenyl)methyl)-3-ethyl-1-methyl-1H-pyrazole-5-carboxamide results in decreased positive regulation of mitochondrial ATP synthesis coupled electron transport] which results in decreased abundance of the compound, in Dopaminergic Neurons, Cell Line (PMID 26141520)
- [pyridaben results in decreased positive regulation of mitochondrial ATP synthesis coupled electron transport] which results in decreased abundance of the compound, in Dopaminergic Neurons, Cell Line (PMID 26141520)
- [annonacin results in decreased abundance of the compound] which results in increased positive regulation of neuron death, in Mesencephalon, Dopaminergic Neurons (PMID 14521988)
- [the compound co-treated with Magnesium] promotes the reaction [EGF protein results in increased positive regulation of protein kinase activity], in Liver, Cell Membrane (PMID 3527812)
- [the compound co-treated with Magnesium] promotes the reaction [INS protein results in increased positive regulation of protein kinase activity], in Liver, Cell Membrane (PMID 3527812)
- [the compound co-treated with Manganese] promotes the reaction [EGF protein results in increased positive regulation of protein kinase activity], in Liver, Cell Membrane (PMID 3527812)
- [the compound co-treated with Manganese] promotes the reaction [INS protein results in increased positive regulation of protein kinase activity], in Liver, Cell Membrane (PMID 3527812)
- [cyhalothrin results in increased purine nucleoside triphosphate catabolic process] which results in increased hydrolysis of the compound, in Blood Platelets, Cell Membrane, Extracellular Space (PMID 31421116)
- [cyhalothrin results in increased purine nucleoside triphosphate catabolic process] which results in increased hydrolysis of the compound, in Liver, Cell Membrane, Extracellular Space (PMID 31421116)
- [Plant Extracts results in decreased purine ribonucleoside triphosphate catabolic process] which results in decreased hydrolysis of the compound, in Brain (PMID 27450719)
- [Scopolamine results in decreased purine ribonucleoside triphosphate catabolic process] which results in decreased hydrolysis of the compound, in Brain (PMID 27450719)
- [furan affects regulation of ATP biosynthetic process] which results in increased abundance of the compound, in Liver (PMID 27402187)
- [Atrazine results in increased regulation of ATP metabolic process] which results in decreased abundance of the compound, in Myoblasts, Cell Line (PMID 27114639)
- [Diquat affects regulation of ATP metabolic process] which results in decreased abundance of the compound, in PC12 Cells (PMID 29484840)
- [P57 compound affects regulation of ATP metabolic process] which results in increased abundance of the compound, in Hippocampus, Neurons, Cells, Cultured (PMID 15312781)
- [Resveratrol affects regulation of ATP metabolic process] which results in increased abundance of the compound, in Intestines (PMID 25544172)
- [Resveratrol affects regulation of ATP metabolic process] which results in increased abundance of the compound, in Myocardium (PMID 26167810)
- [Rotenone affects regulation of ATP metabolic process] which results in decreased abundance of the compound, in Corpus Striatum (PMID 25502462)
- [Thallium results in decreased regulation of ATP metabolic process] which results in decreased abundance of the compound, in Liver, Mitochondria (PMID 23996974)
- Ursodeoxycholic Acid inhibits the reaction [[Rotenone affects regulation of ATP metabolic process] which results in decreased abundance of the compound], in Corpus Striatum (PMID 25502462)
- the compound results in decreased regulation of blood pressure, in Blood Vessels (PMID 2355452)
- the compound results in increased regulation of heart rate, in Heart (PMID 2355452)
- [Antimycin A affects regulation of mitochondrial membrane potential] which results in decreased abundance of the compound, in Mesencephalon, Dopaminergic Neurons, Cell Line, Transformed, Mitochondria (PMID 34044035)
- [fipronil affects regulation of mitochondrial membrane potential] which results in decreased abundance of the compound, in Mesencephalon, Dopaminergic Neurons, Cell Line, Transformed, Mitochondria (PMID 34044035)
- [Levodopa promotes the reaction [Tetrahydropapaveroline results in increased response to oxidative stress]] which results in decreased abundance of the compound, in PC12 Cells (PMID 14563489)
- [Levodopa results in increased response to oxidative stress] which results in decreased abundance of the compound, in PC12 Cells (PMID 14563489)
- [Tetrahydropapaveroline promotes the reaction [Levodopa results in increased response to oxidative stress]] which results in decreased abundance of the compound, in PC12 Cells (PMID 14563489)
- [Tetrahydropapaveroline results in increased response to oxidative stress] which results in decreased abundance of the compound, in PC12 Cells (PMID 14563489)
- the compound results in increased smooth muscle contraction, in Urinary Bladder, Muscle, Smooth (PMID 35498220)
- cadmium sulfate inhibits the reaction [the compound results in increased smooth muscle contraction], in Urinary Bladder, Muscle, Smooth (PMID 35498220)
- lead acetate inhibits the reaction [the compound results in increased smooth muscle contraction], in Urinary Bladder, Muscle, Smooth (PMID 35498220)
- the compound results in increased vasoconstriction, in Kidney, Arterioles (PMID 11788438)
- the compound results in increased vasoconstriction, in Carotid Arteries (PMID 2727987)
- the compound results in increased vasoconstriction, in Renal Artery (PMID 537246)
- Diltiazem inhibits the reaction [the compound results in increased vasoconstriction], in Kidney, Arterioles (PMID 11788438)
- Theophylline inhibits the reaction [the compound results in increased vasoconstriction], in Renal Artery (PMID 537246)
- the compound results in increased vasodilation, in Aorta (PMID 2355452)
- the compound results in increased vasodilation, in Renal Artery (PMID 11952876)
- the compound results in increased vein smooth muscle contraction, in Portal Vein (PMID 23296904)
- Resveratrol inhibits the reaction [the compound results in increased vein smooth muscle contraction], in Portal Vein (PMID 23296904)
- 2',3'-dialdehyde ATP inhibits the reaction [[the compound affects xenobiotic transport] which results in increased uptake of YO-PRO 1], in Astrocytes, Cells, Cultured (PMID 18942742)
- the compound affects xenobiotic transport, in Astrocytes, Cells, Cultured (PMID 18942742)
- [the compound affects xenobiotic transport] which results in increased uptake of YO-PRO 1, in Astrocytes, Cells, Cultured (PMID 18942742)

Compound: Adenosine Triphosphate (MeSH D000255)
